Protein lipoylation via endogenous pathway in Xenopus laevis (African clawed frog)

Class: Protein modification

Sub-pathway: protein N(6)-(lipoyl)lysine from octanoyl-[acyl-carrier-protein]
Step 2 of 2: Lipoyl synthase, mitochondrial, gene lias, UniProt Q6GQ48, EC 2.8.1.8
  [[Fe-S] cluster scaffold protein carrying a second [4Fe-4S](2+) cluster] + N(6)-octanoyl-L-lysyl-[protein] + 2 oxidized [2Fe-2S]-[ferredoxin] + 2 S-adenosyl-L-methionine + 4 H(+) = [[Fe-S] cluster scaffold protein] + N(6)-[(R)-dihydrolipoyl]-L-lysyl-[protein] + 4 Fe(3+) + 2 hydrogen sulfide + 2 5'-deoxyadenosine + 2 L-methionine + 2 reduced [2Fe-2S]-[ferredoxin] [RHEA:16585]
  Cofactors: [4Fe-4S] cluster
  Location: Mitochondrion
  Evidence for the pathway: by sequence model
